Enzyme: Hipk3
Species: Mus musculus
Database: iPTMnet
Note: the organism is that of the substrates

Substrates (phosphorylation sites) (1):
- Daxx (Fas death domain-associated protein): S669 (RLIMS-P); PMID 22199361
